Protein complexes predicted from mass spectrometry experiments, hu.MAP 3.0, confidence level 2 of 6 (1 is the highest)
Organism: Homo sapiens

Complex 06509.1: MTFR2, SHD, TMOD4
Complex 06510.1: UBB, EPN3
Complex 06511.1: PRMT5, GEMIN2, PRPF4, SART1, PRPF3, PPIH, HTATSF1, PQBP1, WBP4, PRPF6, SNUPN, CD2BP2, LSM8, SNRPB2, SNRPA, SNRPC, SNRPA1, SNRPB, COIL, CLNS1A, SNU13, GEMIN4, SNRPE, SNRPF, SNRPG, LSM3, SNRPD1, SNRPD2, SNRPD3, SNRPN, LSM11, TXNL4A, SF3A3, IK, SART3, SF3B3, SF3B4, SF3A2, SF3A1, ZRSR2, SNRNP35, Q16637, USP39, SNRNP48, DDX46, PHF5A, CENATAC, CMTR2, ZGPAT, PDCD7, GPATCH11, GEMIN5, SNRNP27, PRPF31, GEMIN6, LSM10, CCDC97, TOE1, RNPC3, TGS1, WDR77, RIOK1, RBM42, DDX23, SNRNP25, SF3B5, SLC4A1AP, TUT1, GEMIN7, PRKRIP1, GEMIN8, AKAP7, TFIP11, ZMAT5, DDX20, LSM2, SF3B6, STRAP, PAXBP1
Complex 06512.1: RAP2A, RAP2B, TRMT6, RAP2C
Complex 06513.1: PHYH, PEX5, NANOS1
Complex 06514.1: ALOXE3, GALNT9, THAP10
Complex 06515.1: SLC18A2, CLEC16A, SLC25A52, GK5, STOML1
Complex 06516.1: TMEM72, LCLAT1
Complex 06517.1: NUP98, NUP160, NUP43
Complex 06518.1: LANCL1, ALDH16A1, DERA
Complex 06519.1: COBLL1, RBMXL3, PACSIN1, PACSIN3
Complex 06520.1: RPIA, TMEM266, WDR5B, ZNRF2
Complex 06521.1: PSIP1, DEK, DHX33
Complex 06522.1: ATP1A3, PFKL, ATP4A, ATP1B3, NDRG3
Complex 06523.1: CLK3, ZC3H14, YTHDC1
Complex 06524.1: APOL1, KLK10, DYSF, APOC1, NCF2, PADI2
Complex 06525.1: KNDC1, PPP2R3B
Complex 06526.1: LETM1, CYB5R3, RECQL, CTNNBL1, RBM12
Complex 06527.1: IL25, IL17RB
Complex 06528.1: ORC5, ORC2, ORC3, LRWD1
Complex 06529.1: NOL4, LCORL
Complex 06530.1: APOL1, KLK10, DYSF, APOC1, SCGB1A1, PADI2
Complex 06531.1: MYL12B, MYL3, IQGAP1, MYL6, IQGAP2, JMY
Complex 06532.1: SLC35F1, TMEM169, FICD, ATP23
Complex 06533.1: VPS37C, HRAS, EFR3A, RAET1L, ERICH5, ZDHHC23, C12orf75, VPS28
Complex 06534.1: FANCM, CENPS
Complex 06535.1: PBX1, PBX2, PBX3, PKNOX1, PKNOX2
Complex 06536.1: SEC31A, SEC13, SESN2, SEC16B, SCYL1
Complex 06537.1: TLR5, ACOT12, ZBTB8A
Complex 06538.1: TREML2, CAMK1D, QPCTL
Complex 06539.1: MAS1, GPR50, ZYX
Complex 06540.1: PIK3C2B, KLHL2, FBXO33, WNK3, TRIM8, TRIM9
Complex 06541.1: ZNF623, ZNF8, ZNF664, VWCE, UNK, ZNF391
Complex 06542.1: TGM2, DCAF15
Complex 06543.1: ZNF598, POC1B, AKIP1, NUDC
Complex 06544.1: PRAF2, RTN2, RTN3, HSD17B2, REEP5, ARL6IP1, MOG, RTN1, TMEM128, RNFT1, FAM241A, TMEM170A, SCAMP4, FAM241B, REEP6, MIMS2, TMEM68, TMEM208, RABAC1, PILRB
Complex 06545.1: ELP1, TMCO4, ELP2, KPTN
Complex 06546.1: OGT, TET2, THAP6, THAP11, HCFC1R1, NFE2L3
Complex 06547.1: EP300, CREBBP
Complex 06548.1: CNTRL, SYCE1, GOLGA1
